LAM4 (SGD:S000001122)
Organism: Saccharomyces cerevisiae S288C
Type: Gene Ontology causal activity model

Annotated activities:
- LAM4 has sterol binding [direct assay: PMID 26001273]
- LAM4 has sterol transfer activity [direct assay: PMID 29339490]
Other statements:
- LAM4 (located in cortical endoplasmic reticulum) [direct assay: PMID 26001273]
- LAM4 (located in mitochondrion) [high throughput direct assay: PMID 16823961]